Gpr173 (MGI:MGI:1918021)
Organism: Mus musculus
Type: Gene Ontology causal activity model

Annotated activities:
- Gpr173 has gonadotropin-releasing hormone receptor activity [PMID 23321696]
- Gpr173 acts causally upstream of or within negative regulation of neuron migration [PMID 23321696]